Genome-scale metabolic model of Staphylococcus epidermidis ATCC 12228 (BioModels MODEL2012220002): sep00340
Organism: Staphylococcus epidermidis ATCC 12228
13 reactions and 12 genes.

1. Aldehyde dehydrogenase (acetaldehyde, NAD) (ALDD2x), EC 1.2.1.3, 1.2.1.5
   Acetaldehyde + H2O + NAD+ → Acetate + 2 H+ + NADH  (cytosol)
   Genes: NP_765158.1 and NP_765626.1

2. ATP phosphoribosyltransferase (ATPPRT), EC 2.4.2.17
   ATP + 5-Phospho-alpha-D-ribose 1-diphosphate + 6 H+ → Diphosphate + 1-(5-Phosphoribosyl)-ATP  (cytosol)
   Genes: NP_763826.1

3. Phosphoribosyl-ATP pyrophosphatase (PRATPP), EC 3.6.1.31
   H2O + 1-(5-Phosphoribosyl)-ATP → 7 H+ + Diphosphate + 1-(5-Phosphoribosyl)-AMP  (cytosol)
   Genes: NP_763832.1

4. Phosphoribosyl-AMP cyclohydrolase (PRAMPC), EC 3.5.4.19
   H2O + 1-(5-Phosphoribosyl)-AMP → 1-(5-Phosphoribosyl)-5-[(5-phosphoribosylamino)methylideneamino]imidazole-4-carboxamide  (cytosol)
   Genes: NP_763832.1

5. 1-(5-phosphoribosyl)-5-[(5-phosphoribosylamino)methylideneamino)imidazole-4-carboxamide isomerase (PRMICI), EC 5.3.1.16
   1-(5-Phosphoribosyl)-5-[(5-phosphoribosylamino)methylideneamino]imidazole-4-carboxamide → 5-[(5-phospho-1-deoxyribulos-1-ylamino)methylideneamino]-1-(5-phosphoribosyl)imidazole-4-carboxamide  (cytosol)
   Genes: NP_763830.1

6. Imidazole-glycerol-3-phosphate synthase (IG3PS), EC 2.4.2.-, 4.1.3.-
   L-Glutamine + 5-[(5-phospho-1-deoxyribulos-1-ylamino)methylideneamino]-1-(5-phosphoribosyl)imidazole-4-carboxamide → 5-Amino-1-(5-Phospho-D-ribosyl)imidazole-4-carboxamide + D-erythro-1-(Imidazol-4-yl)glycerol 3-phosphate + L-Glutamate + H+  (cytosol)
   Genes: NP_763829.1 and NP_763831.1

7. Imidazoleglycerol-phosphate dehydratase (IGPDH), EC 4.2.1.19
   D-erythro-1-(Imidazol-4-yl)glycerol 3-phosphate → H2O + 3-(Imidazol-4-yl)-2-oxopropyl phosphate  (cytosol)
   Genes: NP_763828.1

8. Histidinol-phosphate transaminase (HSTPT), EC 2.6.1.9
   L-Glutamate + 3-(Imidazol-4-yl)-2-oxopropyl phosphate → 2-Oxoglutarate + L-Histidinol phosphate  (cytosol)
   Genes: NP_764059.1

9. Phenylalanine transaminase (PHETA1), EC 2.6.1.1, 2.6.1.5, 2.6.1.57, 2.6.1.9, 2.6.1.42, 2.6.1.58
   2-Oxoglutarate + L-Phenylalanine ⇌ L-Glutamate + Phenylpyruvate  (cytosol)
   Genes: NP_764059.1

10. Tyrosine transaminase (TYRTA), EC 2.6.1.1, 2.6.1.5, 2.6.1.57, 2.6.1.9
   2-Oxoglutarate + L-Tyrosine ⇌ 3-(4-Hydroxyphenyl)pyruvate + L-Glutamate  (cytosol)
   Genes: NP_764059.1

11. Histidinol dehydrogenase (HISTD), EC 1.1.1.23
   H2O + L-Histidinol + 2 NAD+ → 3 H+ + L-Histidine + 2 NADH  (cytosol)
   Genes: NP_763827.1

12. Succinate-semialdehyde dehydrogenase (NADP) (SSALy), EC 1.2.1.16, 1.2.1.79
   H2O + NADP+ + Succinic semialdehyde → 2 H+ + NADPH + Succinate  (cytosol)
   Genes: NP_765275.1

13. Formimidoylglutamase (FGLU), EC 3.5.3.8
   N-Formimidoyl-L-glutamate + H+ + H2O → Formamide + L-Glutamate  (cytosol)
   Genes: NP_765462.1

Genes: NP_765158.1, NP_765626.1, NP_763826.1, NP_763827.1, NP_764059.1, NP_763829.1, NP_763831.1, NP_763828.1, NP_763832.1, NP_763830.1, NP_765275.1, NP_765462.1